Smad5 (MGI:MGI:1328787)
GO-CAM causal activity model. Organism: Mus musculus.

Annotated activities:
- Smad5 has RNA polymerase II cis-regulatory region sequence-specific DNA binding; input Dsg4; occurs in skin [PMID 18692037]
- Smad5 acts causally upstream of or within osteoblast fate commitment [PMID 15150273]
- Smad5 acts causally upstream of or within erythrocyte differentiation [PMID 15591122]
- Smad5 acts causally upstream of or within protein phosphorylation [PMID 18776146]
- Smad5 acts causally upstream of or within obsolete cellular response to organic cyclic compound [PMID 19103752]
- Smad5 acts causally upstream of or within transforming growth factor beta receptor signaling pathway [PMID 11376112]
- Smad5 acts causally upstream of or within positive regulation of transcription by RNA polymerase II (input Ifi204) [PMID 15557274]
- Smad5 acts causally upstream of or within BMP signaling pathway [PMID 12370310]
- Smad5 acts causally upstream of or within cartilage development [PMID 19224984]
- Smad5 acts causally upstream of or within germ cell development (occurs in primordial germ cell of trunk mesenchyme; results in development of primordial germ cell) [PMID 11404080]
- Smad5 acts causally upstream of or within bone development [PMID 19224984]
- Smad5 acts causally upstream of or within positive regulation of osteoblast differentiation [PMID 15150273]
- Smad5 acts causally upstream of or within cardiac muscle contraction [PMID 17456754]
- Smad5 acts causally upstream of or within BMP signaling pathway (occurs in neural tube) [PMID 18590716]
- Smad5 has protein binding [PMID 12370310]
- Smad5 has protein binding; input Zc3h3 [PMID 16115198]
- Smad5 has protein binding; input Men1 [PMID 15150273]
- Smad5 has protein binding; input Tmem119 [PMID 21239498]
Other statements:
- Smad5 (located in cytoplasm) [PMID 19103752]
- Smad5 (located in nucleus) [PMID 19103752]
- Smad5 (part of protein-containing complex) [PMID 23610558]